Relations of Homo sapiens KIAA0513 in Comparative Toxicogenomics Database, through Pathway Commons

KIAA0513 is affected by 2-palmitoylglycerol [PMID 37199045]; Enterolactone [PMID 19167446]; Lactic Acid [PMID 30851411]; N(alpha)-methyl-L-tryptophan [PMID 31054353]; N-Nitrosopyrrolidine [PMID 32234424]; S-(1,2-dichlorovinyl)-L-cysteine [PMID 35811015]; aflatoxin B1 [PMID 30157460]; all-trans-retinoic acid [PMID 23830798, 33167477]; benzo[a]pyrene [PMID 27901495]; birabresib [PMID 35486664]; bisphenol A [PMID 27685785, 29275510]; calcitriol [PMID 21592394, 26485663]; copper(II) sulfate [PMID 19549813]; coumestrol [PMID 19167446]; cyclosporin A [PMID 20106945]; ethanol [PMID 28986285]; glycidyl methacrylate [PMID 36641056]; hydrogen peroxide [PMID 20044591]; lipopolysaccharide [PMID 35811015]; naphthoquinone [PMID 23811387]; paracetamol [PMID 22230336, 26690555, 29067470]; phenethyl isothiocyanate [PMID 26678675]; silicon dioxide [PMID 25895662]; sodium arsenite [PMID 28589171]; sulforaphane [PMID 31838189].
KIAA0513 is affected by sunitinib [PMID 31533062]; temozolomide [PMID 31758290]; testosterone [PMID 21592394]; valproic acid [PMID 19101580, 25979313].